ceramide and sphingolipid recycling and degradation (yeast)

Organisms with evidence: Saccharomyces cerevisiae, Arabidopsis thaliana, Homo sapiens
Source: MetaCyc

Identifier: PWY-7119
Pathway class: Ceramide and Sphingolipid Recycling and Degradation
Linked pathways: palmitoyl-CoA -> incorporation into membrane lipids; pentadecanoyl-CoA -> incorporation into membrane lipids; sphinganine -> sphingolipid biosynthesis (yeast); phytosphingosine -> sphingolipid biosynthesis (yeast)
Expected taxonomic range: Fungi

Reaction steps:
1. a very-long-chain mannosyl-diphosphoinositol-(2'R)-2'-hydroxyphytoceramide + H2O => a very-long-chain (2'R)-2'-hydroxy-phytocermide + phosphoinositol-β-mannoside-phosphoinositol (EC 3.1.4.-; RXN-13732)
   enzyme: mannosyl-diphosphoinositol-ceramide phospholipase [Saccharomyces cerevisiae], encoded by ISC1 (YER019W); inhibited by a 3-sn-phosphatidyl-L-serine
2. a very-long-chain mannosylinositol phospho-(2'R)-2'-hydroxyphytoceramide + H2O => a very-long-chain (2'R)-2'-hydroxy-phytocermide + phosphoinositol-β-mannoside + H+ (EC 3.1.4.-; RXN-13731)
   enzyme: mannosyl-inositol-phospho-α hydroxyphytoceramide phospholipase [Saccharomyces cerevisiae], encoded by ISC1 (YER019W); inhibited by a 3-sn-phosphatidyl-L-serine
3. a very-long-chain inositol phospho-(2'R)-2'-hydroxyphytoceramide + H2O => a very-long-chain (2'R)-2'-hydroxy-phytocermide + 1D-myo-inositol 1-monophosphate + H+ (EC 3.1.4.-; RXN-13730)
   enzyme: inositol-phospho-α hydroxyphytoceramide phospholipase [Saccharomyces cerevisiae], encoded by ISC1 (YER019W); inhibited by a 3-sn-phosphatidyl-L-serine
4. a very-long-chain (2'R)-2'-hydroxy-phytocermide + H2O => a phytosphingosine + a very-long-chain (2R)-2-hydroxy fatty acid (EC 3.5.1.23; CERAMIDASE-YEAST-RXN)
   enzyme: phytoceramidase [Saccharomyces cerevisiae], encoded by YPC1 (YBR183W)
   follows step 1, 2
5. phytosphingosine (C18) 1-phosphate + H2O => phytosphingosine + phosphate (EC 3.1.3.-; RXN3O-504)
   enzyme: phytosphingosine 1-phosphate phosphatase [Saccharomyces cerevisiae], encoded by YSR3 (YKR053C)
   enzyme: phytosphingoid 1-phosphate phsophatase [Saccharomyces cerevisiae], encoded by LCB3 (YJL134W); located in endoplasmic reticulum membrane
   follows step 6
6. phytosphingosine + ATP => phytosphingosine (C18) 1-phosphate + ADP + H+ (EC 2.7.1.91; RXN3O-458)
   enzyme: phytosphingosine kinase [Saccharomyces cerevisiae], encoded by LCB5 (YLR260W)
   enzyme: phytosphingosine kinase [Saccharomyces cerevisiae], encoded by LCB4 (YOR171C); located in endoplasmic reticulum membrane, cytosol, Golgi membrane
   follows step 4
7. phytosphingosine (C18) 1-phosphate => 2-hydroxyhexadecanal + O-phosphoethanolamine (EC 4.1.2.27; RXN-13729)
   enzyme: phytosphingosine 1-phosphate aldolase [Saccharomyces cerevisiae], encoded by DPL1 (YDR294C); cofactors: pyridoxal 5'-phosphate; located in endoplasmic reticulum membrane
8. 2-hydroxyhexadecanal + NAD+ + H2O => (R)-2-hydroxyhexadecanoate + NADH + 2 H+ (EC 1.2.1.3; RXN-20649)
   enzyme: 2-hydroxyhexadecanal dehydrogenase [Saccharomyces cerevisiae], encoded by HFD1 (YMR110C); located in mitochondrial outer membrane, endosome membrane, endosome, mitochondrion
9. (R)-2-hydroxyhexadecanoate + oxygen => pentadecanoate + CO2 + H2O (EC 1.14.18.12; RXN-20650)
   enzyme: 2-hydroxyhexadecanoate dioxygenase [Saccharomyces cerevisiae], encoded by MPO1 (YGL010W); cofactors: Fe2+; located in endoplasmic reticulum membrane, endoplasmic reticulum
10. pentadecanoate + coenzyme A + ATP => pentadecanoyl-CoA + diphosphate + AMP (EC 6.2.1.3; RXN-20651)
   no enzyme is linked to this step in the database
11. sphinganine 1-phosphate + H2O => sphinganine + phosphate (EC 3.1.3.-; DHS-PHOSPHATASE-RXN)
   enzyme: sphinganine 1-phosphate phosphatase [Saccharomyces cerevisiae], encoded by LCB3 (YJL134W); located in endoplasmic reticulum membrane
   enzyme: sphinganine 1-phosphate phosphatase [Saccharomyces cerevisiae], encoded by YSR3 (YKR053C)
   follows step 13
12. a dihydroceramide + H2O <=> sphinganine + a carboxylate (EC 3.5.1.23; RXN-13733)
   enzyme: dihydroceramidase [Saccharomyces cerevisiae], encoded by YDC1 (YPL087W)
13. sphinganine + ATP => H+ + sphinganine 1-phosphate + ADP (EC 2.7.1.91; SPHINGANINE-KINASE-RXN)
   enzyme: sphinganine kinase [Saccharomyces cerevisiae], encoded by LCB5 (YLR260W)
   enzyme: sphinganine kinase [Saccharomyces cerevisiae], encoded by LCB4 (YOR171C); located in endoplasmic reticulum membrane, cytosol, Golgi membrane
   enzyme: sphinganine kinase [Arabidopsis thaliana], encoded by SPHK1 (At4g21540)
   follows step 11
14. sphinganine 1-phosphate => palmitaldehyde + O-phosphoethanolamine (EC 4.1.2.27; SPHINGANINE-1-PHOSPHATE-ALDOLASE-RXN)
   enzyme: dihydrosphingosine phosphate lyase [Saccharomyces cerevisiae], encoded by DPL1 (YDR294C); cofactors: pyridoxal 5'-phosphate; located in endoplasmic reticulum membrane
15. palmitaldehyde + NAD+ + H2O => palmitate + NADH + 2 H+ (EC 1.2.1.3; RXN-16655)
   enzyme: hexadecanal dehydrogenase [Homo sapiens], encoded by ALDH3A2 (P51648); located in peroxisomal membrane, endoplasmic reticulum
16. palmitate + coenzyme A + ATP => palmitoyl-CoA + diphosphate + AMP (EC 6.2.1.3; RXN-9623)
   enzyme: palmitate:CoA ligase (AMP-forming) [Homo sapiens], encoded by ACSL1 (P33121)
   enzyme: palmitate-CoA ligase [Homo sapiens], encoded by SLC27A2 (O14975); located in peroxisomal membrane, endoplasmic reticulum, peroxisomal lumen

Genes (14): ISC1, YPC1, YSR3, LCB3, LCB5, LCB4, DPL1, HFD1, MPO1, YDC1, SPHK1, ALDH3A2, ACSL1, SLC27A2
